(GlcNAc)1(MurNAc)1(D-Ala-D-Ala-Lys-gamma-D-Glu-Ala)1(PP-Und)1 (cpd21682) in ModelSEED biochemistry

KEGG G10553

Formed in:
- UDP-N-acetylglucosamine + (MurNAc)1(D-Ala-D-Ala-Lys-gamma-D-Glu-Ala)1(PP-Und)1 <=> UDP + (GlcNAc)1(MurNAc)1(D-Ala-D-Ala-Lys-gamma-D-Glu-Ala)1(PP-Und)1 (rxn39634)
Consumed in:
- (GlcNAc)1(MurNAc)1(D-Ala-D-Ala-Lys-gamma-D-Glu-Ala)1(PP-Und)1 <=> Bactoprenyl diphosphate + (GlcNAc)1(MurNAc)1(*)1(D-Ala-D-Ala-Lys-gamma-D-Glu-Ala)1(PP-Und)1 (rxn39637)